Pathway figure: Glycolysis and gluconeogenesis in the mesophilic halophile Haloferax volcanii
Paper: Carbohydrate Metabolism in Archaea: Current Insights into Unusual Enzymes and Pathways and Their Regulation. Christopher Bräsen, et al. Microbiol Mol Biol Rev. 2014 Mar;78(1):89-175. PMC3957730, FIG 27
Candidate Homo sapiens genes, from OCR of the figure and alias matching: GIPR, PTS, KHK

Caption: Glycolysis and gluconeogenesis in the mesophilic halophile Haloferax volcanii. Glucose is degraded via the spED pathway, and fructose is degraded via the EMP pathway. The pathway for fructose degradation is characterized by 1-PFK and FBPA class II; the common lower EMP shunt is characterized by two GAPDH isoenzymes that are differently regulated in response to the C source () as well as catabolic PK and anabolic PEPS. Enzyme reactions with catabolic function are indicated by red arrows, anabolic reactions are shown as blue arrows, and reversible reactions are indicated by black arrows. Enzymes for which the encoding genes are regulated by the transcriptional regulator GlpR are marked (black box). Enzymes for which the encoding genes were up- or downregulated in response to the gluconeogenic (Casamino Acids)/glycolytic (glucose) shift are depicted as red open arrows in the respective direction (). The net equations of glucose conversion to pyruvate via the modified ED pathway and of fructose conversion to pyruvate via the modified EMP pathway are depicted in boxes (PTS, PEP-dependent phosphotransferase system; KHK, ketohexokinase; 1-PFK, fructose-1-phosphate kinase). (Electron micrograph courtesy of Moshe Mevarech, Tel Aviv University, Israel, reproduced with permission.)
